Curated chemical-gene interactions, Comparative Toxicogenomics Database
Organism: Homo sapiens

The compound results in decreased activity of protein:
- DIO2, DIO3 (PMID 30561685)
- DIO1 (PMID 29228274)
- HSD3B1 (PMID 36470526)

The compound results in increased activity of protein:
- PPARG (PMID 20143881)

Interactions in context:
- [the compound co-treated with 1-Methyl-3-isobutylxanthine co-treated with Dexamethasone co-treated with Indomethacin co-treated with INS protein] results in increased expression of ADIPOQ mRNA (PMID 23086663)
- Dihydrotestosterone inhibits the reaction [the compound results in increased activity of AR protein] (PMID 15064155)
- the compound inhibits the reaction [[6-fluorotestosterone co-treated with Norgestrel] binds to and results in increased activity of AR protein] (PMID 33049310)
- [the compound co-treated with 1-Methyl-3-isobutylxanthine co-treated with Dexamethasone co-treated with Indomethacin co-treated with INS protein] results in increased expression of CIDEC mRNA (PMID 23086663)
- T 0070907 inhibits the reaction [[the compound co-treated with 1-Methyl-3-isobutylxanthine co-treated with Dexamethasone co-treated with Indomethacin co-treated with INS protein] results in increased expression of FABP4 mRNA] (PMID 23086663)
- [the compound co-treated with 1-Methyl-3-isobutylxanthine co-treated with Dexamethasone co-treated with Indomethacin co-treated with INS protein] results in increased expression of FABP4 mRNA (PMID 23086663)
- T 0070907 inhibits the reaction [[the compound co-treated with 1-Methyl-3-isobutylxanthine co-treated with Dexamethasone co-treated with Indomethacin co-treated with INS protein] results in increased expression of LEP mRNA] (PMID 23086663)
- T 0070907 inhibits the reaction [[the compound co-treated with 1-Methyl-3-isobutylxanthine co-treated with Dexamethasone co-treated with Indomethacin co-treated with INS protein] results in increased expression of LPL mRNA] (PMID 23086663)
- [the compound co-treated with 1-Methyl-3-isobutylxanthine co-treated with Dexamethasone co-treated with Indomethacin co-treated with INS protein] results in increased expression of LEP mRNA (PMID 23086663)
- [the compound co-treated with 1-Methyl-3-isobutylxanthine co-treated with Dexamethasone co-treated with Indomethacin co-treated with INS protein] results in increased expression of LPL mRNA (PMID 23086663)
- the compound inhibits the reaction [IYD protein results in increased metabolism of Monoiodotyrosine] (PMID 33352258)
- the compound binds to and results in increased activity of NR1I2 protein (PMID 21115097, 33049310)
- the compound binds to and results in increased activity of PPARG protein (PMID 33049310)

Effects on cell and tissue processes:
- the compound results in decreased cytoplasm protein quality control by the ubiquitin-proteasome system, in Cell Line, Tumor (PMID 23988235)
- the compound results in increased positive regulation of cell death, in Trophoblasts, Cells, Cultured (PMID 40434365)
- the compound affects regulation of steroid biosynthetic process, in Adrenal Cortex, Cell Line, Tumor (PMID 26781511)

Compound: triflumizol (MeSH C053549)
